Organism: Homo sapiens
Source: HGNC, mainclass

Members (4):
SPRY1, SPRY2, SPRY3, SPRY4

Category: Sprouty RTK signaling antagonist family